A KEGG ortholog group

Reactions catalysed
* Adenosine 3',5'-bisphosphate + H2O <=> AMP + Orthophosphate (R00188)
* 3'-Phosphoadenylyl sulfate + H2O <=> Adenylyl sulfate + Orthophosphate (R00508)
* 1D-myo-Inositol 1,4-bisphosphate + H2O <=> myo-Inositol 4-phosphate + Orthophosphate (R03393)
* 1D-myo-Inositol 1,3,4-trisphosphate + H2O <=> D-myo-Inositol 3,4-bisphosphate + Orthophosphate (R03427)

Pathways
* Inositol phosphate metabolism (map00562)
* Sulfur metabolism (map00920)
* Metabolic pathways (map01100)
* Microbial metabolism in diverse environments (map01120)
* Phosphatidylinositol signaling system (map04070)

Functional classification
* Enzymes > 3. Hydrolases > 3.1  Acting on ester bonds > 3.1.3  Phosphoric-monoester hydrolases > 3.1.3.7  3'(2'),5'-bisphosphate nucleotidase
* Enzymes > 3. Hydrolases > 3.1  Acting on ester bonds > 3.1.3  Phosphoric-monoester hydrolases > 3.1.3.57  inositol-1,4-bisphosphate 1-phosphatase

The ortholog described above: 3'(2'), 5'-bisphosphate nucleotidase / inositol polyphosphate 1-phosphatase
KEGG ortholog K15422
Symbol: SAL
EC: 3.1.3.7, 3.1.3.57

Genes in model organisms
* Arabidopsis thaliana (thale cress): AT5G09290, SAL1, AT5G63990, SAL2
* Oryza sativa japonica (Japanese rice): 4351685, DPNPase

Cross-references
* GO: 0008441 0004441

References
* Quintero FJ et al. The SAL1 gene of Arabidopsis, encoding an enzyme with 3'(2'),5'-bisphosphate nucleotidase and inositol polyphosphate 1-phosphatase activities, increases salt tolerance in yeast. Plant Cell 8:529-37 (1996) PMID:8721754
